Curated chemical-gene interactions, Comparative Toxicogenomics Database
Organism: Rattus norvegicus

Interactions in context:
- the compound binds to and results in decreased activity of CRHR1 protein (PMID 23376701)

Effects on cell and tissue processes:
- the compound inhibits the reaction [CALCA protein results in increased response to auditory stimulus], in Septal Nuclei (PMID 23376701)
- the compound inhibits the reaction [CALCA protein results in increased startle response], in Septal Nuclei (PMID 23376701)

Compound: (3,6-dimethyl-2-(2,4,6-trimethylphenoxy)pyridin-4-yl)(1-ethylpropyl)amine (MeSH C529296)
